YOR1 (SGD:S000003513)
GO-CAM causal activity model. Organism: Saccharomyces cerevisiae S288C.

Annotated activities:
- YOR1 has ABC-type xenobiotic transporter activity [direct assay: PMID 23270647]
- YOR1 acts in xenobiotic transport [mutant phenotype: PMID 23270647]
Other statements:
- YOR1 (located in cell periphery) [high throughput direct assay: PMID 26928762]
- YOR1 (located in plasma membrane) [direct assay: PMID 9575223]